Pathway figure: OPG-related signaling pathways
Paper: The roles of osteoprotegerin in cancer, far beyond a bone player. Yufei Wang, et al. Cell Death Discov. 2022;8:252. PMC9076607, F2
Possible Homo sapiens genes, matched automatically to the figure's text: TRAF3, TRAF2, TRAF6, TRAF5, NFATC1, VWF, CTNNB1, GSK3B

Caption: OPG is secreted in a homodimeric form. By binding with RANKL and TRAIL, OPG exerts its inhibitory effects on their downstream signaling pathways. Besides, OPG itself is regulated by many signaling pathway. Imbalanced signaling cross-talks between PI3K/AKT, p38/MAPK, wnt/β-catenin, TGF-β, mTOR and OPG contribute to the pathological cell behaviors. Other ligands, such as E2, vWF, FVIII-vWF and glycosaminoglycans (GAGs), bind with secreted OPG to impede its function. DR death receptor.
